# Sterol esterase 1 (YEH1, YLL012W, UniProt Q07804)

Organism: Saccharomyces cerevisiae S288C
EC: 3.1.1.13
Location: Lipid droplet. Membrane; Peripheral membrane protein
General function: Involved in lipid metabolic process
Specific function: Mediates the hydrolysis of steryl esters, thereby playing a central role in lipid metabolism. Under heme-deficient conditions, it constitutes the major steryl ester hydrolase, suggesting that it plays a central role in mobilization of steryl esters under anaerobic conditions